(2E)-eicosenoyl-CoA + NADH + H(+) = eicosanoyl-CoA + NAD(+)
Rhea reaction RHEA:46076

Left side:
- (2E)-eicosenoyl-CoA [trans-2-icosenoyl-CoA(4−)]: CHEBI:74691; formula C41H68N7O17P3S, charge -4; SMILES CCCCCCCCCCCCCCCCC/C=C/C(=O)SCCNC(=O)CCNC(=O)[C@H](O)C(C)(C)COP(=O)([O-])OP(=O)([O-])OC[C@H]1O[C@@H](n2cnc3c(N)ncnc32)[C@H](O)[C@@H]1OP(=O)([O-])[O-]
- NADH [NADH(2−)]: CHEBI:57945; formula C21H27N7O14P2, charge -2; SMILES NC(=O)C1=CN([C@@H]2O[C@H](COP(=O)([O-])OP(=O)([O-])OC[C@H]3O[C@@H](n4cnc5c(N)ncnc54)[C@H](O)[C@@H]3O)[C@@H](O)[C@H]2O)C=CC1
- H(+) [hydron]: CHEBI:15378; formula H, charge 1; SMILES [H+]
Right side:
- eicosanoyl-CoA [icosanoyl-CoA(4−)]: CHEBI:57380; formula C41H70N7O17P3S, charge -4; SMILES CCCCCCCCCCCCCCCCCCCC(=O)SCCNC(=O)CCNC(=O)[C@H](O)C(C)(C)COP(=O)([O-])OP(=O)([O-])OC[C@H]1O[C@@H](n2cnc3c(N)ncnc32)[C@H](O)[C@@H]1OP(=O)([O-])[O-]
- NAD(+) [NAD(1−)]: CHEBI:57540; formula C21H26N7O14P2, charge -1; SMILES NC(=O)c1ccc[n+]([C@@H]2O[C@H](COP(=O)([O-])OP(=O)([O-])OC[C@H]3O[C@@H](n4cnc5c(N)ncnc54)[C@H](O)[C@@H]3O)[C@@H](O)[C@H]2O)c1
Reaction SMILES (left to right): CCCCCCCCCCCCCCCCC/C=C/C(=O)SCCNC(=O)CCNC(=O)[C@H](O)C(C)(C)COP(=O)([O-])OP(=O)([O-])OC[C@H]1O[C@@H](N2C=NC3=C2N=CN=C3N)[C@H](O)[C@@H]1OP(=O)([O-])[O-].NC(=O)C1=CN([C@@H]2O[C@H](COP(=O)([O-])OP(=O)([O-])OC[C@H]3O[C@@H](N4C=NC5=C4N=CN=C5N)[C@H](O)[C@@H]3O)[C@@H](O)[C@H]2O)C=CC1.[H+]>>CCCCCCCCCCCCCCCCCCCC(=O)SCCNC(=O)CCNC(=O)[C@H](O)C(C)(C)COP(=O)([O-])OP(=O)([O-])OC[C@H]1O[C@@H](N2C=NC3=C2N=CN=C3N)[C@H](O)[C@@H]1OP(=O)([O-])[O-].NC(=O)C1=CC=C[N+]([C@@H]2O[C@H](COP(=O)([O-])OP(=O)([O-])OC[C@H]3O[C@@H](N4C=NC5=C4N=CN=C5N)[C@H](O)[C@@H]3O)[C@@H](O)[C@H]2O)=C1
Status: approved, chemically balanced.
Gene Ontology function: GO:0050343 trans-2-enoyl-CoA reductase (NADH) activity
Specific form of: a 2,3-saturated acyl-CoA + NAD(+) = a (2E)-enoyl-CoA + NADH + H(+) (RHEA:18177)

Enzymes curated in Swiss-Prot (1 proteins, 1 organisms):
- Mycobacterium tuberculosis (strain ATCC 25618 / H37Rv): inhA, Enoyl-[acyl-carrier-protein] reductase [NADH] (P9WGR1; physiological direction left-to-right; experimental; PMID:7599116)

Literature: PMID:7599116
